((E)-N-4-(1,2,3,4-tetrahydroisoquinolin-2-yl)butyl)-3-phenylacrylamide
Homo sapiens, Comparative Toxicogenomics Database, MeSH C476326

Interactions in context:
- ((E)-N-4-(1,2,3,4-tetrahydroisoquinolin-2-yl)butyl)-3-phenylacrylamide binds to and results in decreased activity of DRD3 protein (PMID 12740572)
